U2AF2: pathway-derived functional interactions
Reactome functional interaction network. Organism: Homo sapiens.

U2AF2 acts on [activation, catalysis, same complex, shared input] SNRPA1, SNRPB2.
U2AF2 acts on [activation, same complex, shared input] SNRPC.
U2AF2 acts on [catalysis, same complex, shared input] ACIN1, AQR, BCAS2, BUD13, BUD31, CCAR1, CDC40, CDC5L, CHERP, CRNKL1, CTNNBL1, CWC15, CWC22, CWC27, DDX42, DDX46, DHX15, DHX16, DNAJC8, EIF4A3, GPKOW, HSPA8, ISY1, MFAP1, NXF1, NXF2, NXT1, PHF5A, PLRG1, PNN, PPIE, PPIL1, PPP1R8, PRCC, PRPF19, PRPF38A, PUF60, RBM17, RBM22, RBM5, RBMX2, RNPS1, SAP18, SF3A1, SF3A2, SF3A3, SF3B1, SF3B2, SF3B3, SF3B4, SF3B5, SF3B6, SMNDC1, SNIP1, SNRPN, SNW1, TCERG1, U2SURP, UBL5, WBP4, XAB2, ZMAT2.
U2AF2 acts on [catalysis, shared input] CCDC12, PPIL2, PPIL3, RNF113A, ZNF830.
U2AF2 acts on and is acted on by [catalysis, same complex, shared input] PQBP1, SNRPB, SNRPD1, SNRPD2, SNRPD3, SNRPE, SNRPF, SNRPG, WBP11.
U2AF2 is acted on by [activation, shared input] AAAS, NDC1, NUP107, NUP133, NUP153, NUP155, NUP160, NUP188, NUP205, NUP210, NUP214, NUP35, NUP37, NUP42, NUP43, NUP50, NUP54, NUP58, NUP62, NUP85, NUP88, NUP93, NUP98, POM121, POM121C, RAE1, RANBP2, SEC13, SEH1L, TPR.
U2AF2 is acted on by [catalysis, same complex, shared input] CLP1, CPSF6, CPSF7, NUDT21, PCF11.
U2AF2 is acted on by [catalysis] JMJD6.
U2AF2 is functionally linked, without direction, to [same complex, shared input] ALYREF, CHTOP, DDX23, DDX39A, DDX39B, DDX5, DHX9, EFTUD2, FUS, GTF2F1, GTF2F2, HNRNPA1, HNRNPA2B1, HNRNPA3, HNRNPC, HNRNPD, HNRNPF, HNRNPH1, HNRNPH2, HNRNPK, HNRNPL, HNRNPM, HNRNPR, HNRNPU, HTATSF1, IK, LSM2, LSM3, LSM4, LSM5, LSM6, LSM7, LSM8, LUC7L3, MTREX, NCBP1, NCBP2, PCBP1, PCBP2, POLDIP3, POLR2A, POLR2B, POLR2C, POLR2D, POLR2E, POLR2F, POLR2G, POLR2H, POLR2I, POLR2J, POLR2K, POLR2L, PPIH, PRP4K, PRPF3, PRPF31, PRPF4, PRPF40A, PRPF6, PRPF8, PTBP1, RBM10, RBM25, RBM39, RBM42, RBM7, RBMX, SARNP, SART1, SF1, SMU1, SNRNP200, SNRNP27, SNRNP40, SNRNP70, SNRPA, SNU13, SRRM1, SRRM2, SRRT, SRSF1, SRSF10, SRSF11, SRSF12, SRSF2, SRSF3, SRSF4, SRSF5, SRSF6, SRSF7, SRSF8, SRSF9, SUGP1, THOC1, THOC2, THOC3, THOC5, THOC6, THOC7, TRA2B, TXNL4A, USP39, YBX1, ZC3H11A.
U2AF2 is functionally linked, without direction, to [same complex] CASC3, CD2BP2, CPSF1, CPSF2, CPSF3, CPSF4, CSTF1, CSTF2, CSTF2T, CSTF3, CWC25, DHX38, ELAVL1, ELAVL2, FIP1L1, HNRNPA0, HNRNPUL1, MAGOH, MAGOHB, PABPN1, PAPOLA, RBM8A, SLU7, SYMPK, U2AF1, U2AF1L4, UPF3B, WDR33.